Organism: Homo sapiens
Source: CORUM
Cell line: HEK293 cells
Purification: anti bait coimmunoprecipitation; pull down
Reference: PMID 19822669

Subunits (3):
- UBQLN1 (ubiquilin 1): Ubiquilin-1
- UBXN4 (UBX domain protein 4): UBX domain-containing protein 4
- VCP (valosin containing protein): Transitional endoplasmic reticulum ATPase

Complex: Ubiquilin-VCP-erasin complex
Synonyms: UBQLN1-VCP-UBXN4 complex
Functions: response to endoplasmic reticulum stress; ERAD pathway
Disease: Disturbances in the ER-associated protein degradation (ERAD) pathway are involved in human diseases.
